Regulon: SdhR regulon
Species: Polaromonas sp. JS666
Database: RegPrecise 3
Biological process: Tricarboxylic acid cycle
Regulator family: GntR/Others
Regulator locus tag: Bpro_3599
Regulog: SdhR - Comamonadaceae
Regulator type: Transcription factor
Size: 12 genes in 3 operons
Method: comparative genomics reconstruction; positions are relative to the first gene's start codon

Regulated operons:
Operon sdhR-sdhC-sdhD-sdhA-sdhB-COG2938-gltA
  Site: TCTTATGTCTTATATAAGATATGATA at -49 (score 7.5)
  sdhR (Bpro_3599): Transcriptional regulator of TCA cycle, GntR family
  sdhC (Bpro_3600): Succinate dehydrogenase cytochrome b-556 subunit
  sdhD (Bpro_3601): Succinate dehydrogenase hydrophobic membrane anchor protein
  sdhA (Bpro_3602): Succinate dehydrogenase flavoprotein subunit (EC 1.3.99.1)
  sdhB (Bpro_3603): Succinate dehydrogenase iron-sulfur protein (EC 1.3.99.1)
  COG2938 (Bpro_3604): succinate dehydrogenase iron-sulfur subunit
  gltA (Bpro_3605): Citrate synthase (si) (EC 2.3.3.1)
Operon mdh-citE-Aave_2209-acnB
  Site: TATCATATCTTATATAAGACATAAGA at -239 (score 7.5)
  mdh (Bpro_3598): Malate dehydrogenase (EC 1.1.1.37)
  citE (Bpro_3597): Citrate lyase beta chain (EC 4.1.3.6)
  Aave_2209 (Bpro_3596): hypothetical protein
  acnB (Bpro_3595): Aconitate hydratase (EC 4.2.1.3)
Operon aceA
  Site: ATTTTTGTCTTATATAAGACATAAGA at -102 (score 7.1)
  aceA (Bpro_2101): Isocitrate lyase (EC 4.1.3.1)
